Target: RASSF9
Organism: Homo sapiens
Identifier: O75901
Protein name: Ras association domain-containing protein 9

Regulation collected from pathway and interaction resources:
- MAP3K7 (Mitogen-activated protein kinase kinase kinase 7) activates RASSF9 [REACH, SIGNOR, Sparser; PMID 33717835]
- AR (Androgen receptor) regulates transcription of RASSF9 [HTRIdb; PMID 20610535]
- Phosphorylation at Ser284 by MAP3K7 [REACH, SIGNOR, Sparser; PMID 33717835]
- Binding partners, no direction known: PAM [HPRD, Lit-BM-17; PMID 9837933]

Intercellular roles and location: intracellular